Pathway figure: RAF1 mediates the FSH signaling pathway as a downstream molecule to stimulate estradiol synthesis and secretion in mouse ovarian granulosa cells
Paper: RAF1 mediates the FSH signaling pathway as a downstream molecule to stimulate estradiol synthesis and secretion in mouse ovarian granulosa cells. Xuan Luo, et al. Ann Transl Med. 2022 Mar;10(6):314. PMC9011243, F5
Automatic matches of the figure's words to Homo sapiens gene names (unchecked): CYP19A1, FSHR

Caption: RAF1 is involved in the FSH signaling pathway to stimulate E2synthesis in mouse ovaries. RAF709, RAF1 inhibitor; ERK, extracellular signal-regulated kinase; CYP19, cytochrome P450 family 19.
